CRX (cone-rod homeobox)
Signalling relations curated in SPIKE. Organism: Homo sapiens.

Upstream: PAX6 inhibits (-) CRX by transcription regulation. In the optic vesicle [Oron-Karni 2008, PMID 19004853]
Interacts with: MDFI (IP) [PMID 16189514, 16713569]; ATXN7 (IP) [PMID 16713569]